# Operon: Malto Dextrins Uptake IV (SMP0002259, PW002327)

Organism: Escherichia coli
Category: Protein Pathway / Gene Regulatory; Transport/Degradation; Cellular Response

## Description
The malto dextrin uptake operon involves the genes malK, lamB, and malM. The operon's transcription can be activated by having MalT-Maltotriose-ATP DNA-binding transcriptional activator bind to -230.5, -220.5, -74.5, -64.5 or -40.5 bp from the promoter. The operon's transcription can also be activated by CRP-cAMP DNA-binding transcriptional dual regulator binding to -195.5, -166.5, -132.5, or -100.5 bp from the promoter.

## Proteins
DNA-directed RNA polymerase subunit beta (rpoB, P0A8V2); DNA-directed RNA polymerase subunit beta' (rpoC, P0A8T7); RNA polymerase, sigma 70 (sigma D) factor (rpoD, P00579); DNA-directed RNA polymerase subunit alpha (rpoA, P0A7Z4); mal regulon transcriptional activator (malT, P06993)

## Metabolites
Adenosine triphosphate; Maltotriose

## Steps
1. RNA polymerase sigma 70 (rpoC, rpoB, rpoA, rpoD) => RNA polymerase sigma 70 (rpoC, rpoB, rpoA, rpoD) (the change is not specified)
2. RNA polymerase sigma 70 (rpoC, rpoB, rpoA, rpoD) => Promoter + RNA polymerase sigma 70 (rpoC, rpoB, rpoA, rpoD)
3. mal regulon transcriptional activator (malT) + Maltotriose + Adenosine triphosphate => mal regulon transcriptional activator (malT)

## References
PMID 9529892, PMID 21768388, PMID 14529615, PMID 1569008, PMID 2664421, PMID 2538630, PMID 11013224, PMID 2016744, PMID 9000616, PMID 3102747, PMID 1824723, PMID 6266829, PMID 8265357, PMID 9278503, PMID 6379605, PMID 2235479, PMID 323055, PMID 6287430, PMID 6278450